Organism: Homo sapiens

Regulation collected from pathway and interaction resources:
PRKD1 (Serine/threonine-protein kinase D1) activates [this gene product] [PhosphoSite, REACH, RLIMS-P, SIGNOR, Sparser, iPTMnet; PMID 22076634]
Phosphorylation at Ser18 by PRKD1 [PhosphoSite, REACH, RLIMS-P, SIGNOR, Sparser; PMID 22076634]
Binding partners, no direction known: [this gene product] [HINT, HPRD; PMID 10441394]; YWHAZ [HPRD, Lit-BM-17; PMID 10441394]

Intercellular roles and location: intracellular

Target: REM1
Identifier: O75628
Protein name: GTP-binding protein REM 1